L-leucine biosynthesis in Pichia angusta (Yeast) (Hansenula polymorpha)

Class: Amino-acid biosynthesis

Sub-pathway: L-leucine from 3-methyl-2-oxobutanoate
Step 3 of 4: 3-isopropylmalate dehydrogenase, gene LEU2, UniProt P34733, EC 1.1.1.85
  (2R,3S)-3-isopropylmalate + NAD(+) = 4-methyl-2-oxopentanoate + CO2 + NADH [RHEA:32271]
  Cofactors: Mg(2+), Mn(2+)
  Location: Cytoplasm
  Function: Catalyzes the oxidation of 3-carboxy-2-hydroxy-4-methylpentanoate (3-isopropylmalate) to 3-carboxy-4-methyl-2-oxopentanoate. The product decarboxylates to 4-methyl-2 oxopentanoate.
